# F-box and leucine-rich repeat protein 22
KEGG ortholog K10288
Symbol: FBXL22

Genes in model organisms
Homo sapiens (human): FBXL22
Mus musculus (house mouse): Fbxl22
Rattus norvegicus (rat): Fbxl22
